Organism: Xanthobacter versatilis

Sub-pathway: NH(3) and pyruvate from D-alanine
Step 1 of 1: D-amino acid dehydrogenase, gene dadA (Xaut_2304), UniProt A7IHQ4, EC 1.4.99.-
  a D-alpha-amino acid + A + H2O = a 2-oxocarboxylate + AH2 + NH4(+) [RHEA:18125]
  Cofactors: FAD

Pathway: D-alanine degradation (amino-acid degradation) in Xanthobacter versatilis.
